Regulon: IscR regulon
Species: Blautia hansenii DSM 20583
Database: RegPrecise 3
Biological process: Iron-sulfur cluster biogenesis
Effector: Iron-sulfur cluster redox state
Regulator family: Rrf2
Regulator locus tag: BLAHAN_03017
Regulog: IscR - Clostridia-3
Regulator type: Transcription factor
Regulation mode: repressor
Size: 4 genes in 1 operons
Method: comparative genomics reconstruction; positions are relative to the first gene's start codon

Regulated operons:
Operon iscR-iscS-iscU-trmU
  Site: AGAAATCAGAGTAAAACAGTCGGAATTGA at -43 (score 5.6)
  iscR (BLAHAN_03017): Iron-sulfur cluster assembly transcription factor IscR
  iscS (BLAHAN_03016): Cysteine desulfurase (EC 2.8.1.7)
  iscU (BLAHAN_03015): Iron-sulfur cluster assembly scaffold protein IscU/NifU-like
  trmU (BLAHAN_03014): tRNA (5-methylaminomethyl-2-thiouridylate)-methyltransferase (EC 2.1.1.61)
